NLRP3 regulation by GPSM3
G Protein Signaling Modulator-3 Inhibits the Inflammasome Activity of NLRP3. Patrick M. Giguère, et al. J Biol Chem. 2014 Nov 28;289(48):33245-33257. PMC4246083, FIGURE 8

Model of NLRP3 regulation by GPSM3. Formation of a network between GPSM3, chaperones, and NLRP3 maintains the steady-state level of NLRP3 by stabilizing it within this complex. Activation of the inflammasome requires two independent signals. Toll-like receptors (TLR) and tumor-necrosis factor receptors (TNFR) are known to trigger priming signals leading to up-regulation of NLRP3 and pro-IL1β through a NFκB-dependent pathway, as well as down-regulation of GPSM3 mRNA and protein levels. Non-transcriptional priming of NLRP3 allows inflammasome activation upon detection of the activation signal. The NLPR3 activation signal is triggered by endogenous DAMPs or exogenous PAMPs danger signals. Activation of NLRP3 can also be mediated by bacterial pore-forming toxins such as the HLA of S. aureus. Activation of NLRP3 leads to formation of a multiprotein complex containing oligomerized NLRP3, the adaptor ASC, and caspase-1. Once activated, caspase-1 cleaves pro-IL1β (and pro-IL-18), releasing the biological active form of IL-1β (and IL-18) and thereby triggering inflammation and antimicrobial activity.

Candidate Homo sapiens genes, from OCR of the figure and alias matching: IL16, GPSM3, TPR, NLRP3, IL1B
